SynGO synapse annotation of Phb1
Organism: Rattus norvegicus
Type: Gene Ontology causal activity model
Rationale: Component of affinity-purified detergent-insoluble PSD-95- based postsynaptic complexes.. Experimental description: Adult Sprague-Dawley rats were custom collected by Pel Freez Biologicals (Rogers, AR) p. 1750

Annotated activities:
1. activity of Phb1 [cell fractionation, mass spectrometry: PMID 17623647]
   occurs in: postsynaptic density (part of glutamatergic synapse (part of brain)) [PMID 17623647]

Gene products: Phb1